Pathway figure: Common variants in signaling transcription factor binding sites drive phenotypic variability in red blood cell traits
Paper: Common variants in signaling transcription factor binding sites drive phenotypic variability in red blood cell traits. Avik Choudhuri, et al. Nat Genet. ;52(12):1333-1345. PMC7876911, F8

Caption: A combination of STFs with MTF drives optimal gene expression-regulation by the TSC. The normal signal-induced expression of a red blood cell gene is perturbed due to a SNP that either eliminates an existing STF binding event or creates a new STF binding site in a critical signaling center. This can lead to a lack of response to an episodic signaling pathway, initiated by an exogenous stressor, and eventually lead to phenotypic variability.
